Text mining of the figure suggests these Homo sapiens genes: HOXD13, TMEM183A, ELAVL1, ASB13, PHF20, STAT3, CREB1, BARD1, CAT, GADD45A, E2F1, RGS16, BDNF, HEXIM1, RHOD, GSPT1, GNL2, ENO2, CD14, BARX1, CHAF1B, BLNK, ZFP3, EGR1, IRF1, ZFP36, MLLT11, MGP, MSI1, GALNT1, RNF32, TMEM33, ESR1, EGR2, SCMH1, CHAC1, TMEFF2, IRF2BPL, CXCL1, GDE1, TGOLN2

Caption: Network of transcriptional regulation and ligand receptor signaling. This network uses a greater number of genes, including all those identified as significantly changed by combining significantly differentially expressed genes with those significantly up-regulated at both time points. The network was generated in MetaCore using the following options: AN(TF)-building algorithm with “add ligands and TF targets” selected. The algorithm generates a list of possible networks, with scores based on the number of seed nodes to non-seed nodes and the presence of canonical pathway threads. The network with the highest score for these two factors was selected and manually organized, first showing the four validated genes and then the most highly connected objects regardless of functional type to their right. The remaining objects were sorted by function so that TFs, kinases, phosphatases, generic proteins, and binding proteins were from left to right. Ligands and receptors were placed to the far left. Seed nodes are circled in navy blue, the predicted receptor trigger is highlighted in green, the predicted controlling TF is highlighted in red, lines represent interactions either transcriptional regulation or protein-protein associations; red = inhibition and green = activation.
Paper: Complement Membrane Attack and Tumorigenesis. Laurence D. Towner, et al. J Biol Chem. 2016 Jul 15;291(29):14927-14938. PMC4946912, F7
Pathway figure: Network of transcriptional regulation and ligand receptor signaling
